Valproic acid + NADPH + H+ + Oxygen <=> 5-Hydroxyvalproic acid + NADP+ + H2O
KEGG reaction R08326

Equation
Valproic acid + NADPH + H+ + Oxygen <=> 5-Hydroxyvalproic acid + NADP+ + H2O

Compounds
* H2O (C00001, H2O)
* NADPH (C00005, C21H30N7O17P3)
* NADP+ (C00006, C21H29N7O17P3)
* Oxygen (C00007, O2)
* H+ (C00080, H)
* Valproic acid (C07185, C8H16O2)
* 5-Hydroxyvalproic acid (C16650, C8H16O3)

Substrate-product pairs
* NADPH / NADP+ (RC00001)
* Valproic acid / 5-Hydroxyvalproic acid (RC00797)

Pathways
* Drug metabolism - cytochrome P450 (map00982)

Enzymes
* (EC 1.14.14.-)

Orthologs
* cytochrome P450 family 2 subfamily A6 (CYP2A6, K17683): human CYP2A6, CYP2A7
* cytochrome P450 family 2 subfamily B6 (CYP2B6, K17709): human CYP2B6
* cytochrome P450 family 2 subfamily C9 (CYP2C9, K17719): human CYP2C9

Comment
* CYP2C9, CYP2A6, CTP2B6
